A mathematical model

Component membrane
  values: V = 0 mV, C = 1 uF per cm2, IstimStart = 10 ms, IstimEnd = 50000 ms, IstimAmplitude = -0.5 uA per cm2, IstimPeriod = 1000 ms, IstimPulseDuration = 1 ms, alpha = 1 per mV
  i_stim = {IstimAmplitude if time >= IstimStart and time <= IstimEnd and time - IstimStart - floor((time - IstimStart) / IstimPeriod) * IstimPeriod <= IstimPulseDuration; otherwise 0}
  d(V)/dtime = (-1) / C * (i_fi + i_so + i_si + i_stim)
  u = V * alpha
Component m
  values: u_m = 0.3
  m = {0 if u < u_m; otherwise 1}
Component p
  values: u_p = 0.13
  p = {0 if u < u_p; otherwise 1}
Component q
  values: u_q = 0.024
  q = {0 if u < u_q; otherwise 1}
Component r
  values: u_r = 0.006
  r = {0 if u < u_r; otherwise 1}
Component fast_inward_current
  values: tau_fi = 0.104 cm2 per uA, u_u = 1.56
  i_fi = (-m) * v * (u - u_m) * (u_u - u) / tau_fi
Component fast_inward_current_v_gate
  values: v = 1, tau_v1_minus = 75 ms, tau_v2_minus = 10 ms, tau_v_plus = 1.45 ms
  v_inf = {1 if u < u_q; otherwise 0}
  tau_v_minus = q * tau_v2_minus + (1 - q) * tau_v1_minus
  d(v)/dtime = (1 - m) * (v_inf - v) / tau_v_minus - m * v / tau_v_plus
Component slow_outward_current
  values: tau_o1 = 470 cm2 per uA, tau_o2 = 6 cm2 per uA, tau_so1 = 40 cm2 per uA, tau_so2 = 1.2 cm2 per uA, k_so = 2, u_so = 0.65
  tau_o = (1 - r) * tau_o1 + r * tau_o2
  tau_so = tau_so1 + (tau_so2 - tau_so1) * (1 + tanh(k_so * (u - u_so))) / 2
  i_so = u * (1 - p) / tau_o + p / tau_so
Component slow_inward_current
  values: tau_si = 2.9013 cm2 per uA
  i_si = (-p) * w * s / tau_si
Component slow_inward_current_w_gate
  values: w = 1, tau_winf = 0.0273 ms, wstar_inf = 0.78, tau_w1_minus = 6 ms, tau_w2_minus = 140 ms, k_w_minus = 200, u_w_minus = 0.016, tau_w_plus = 280 ms
  w_inf = (1 - r) * (1 - u * 1 / tau_winf) + r * wstar_inf
  tau_w_minus = tau_w1_minus + (tau_w2_minus - tau_w1_minus) * (1 + tanh(k_w_minus * (u - u_w_minus))) / 2
  d(w)/dtime = (1 - r) * (w_inf - w) / tau_w_minus - r * w / tau_w_plus
Component slow_inward_current_s_gate
  values: s = 0, tau_s1 = 2.7342 ms, tau_s2 = 2 ms, k_s = 2.0994, u_s = 0.9087
  tau_s = (1 - p) * tau_s1 + p * tau_s2
  d(s)/dtime = ((1 + tanh(k_s * (u - u_s))) / 2 - s) / tau_s

This is Model Status (CellML model, repository Chaste/cellml).



This CellML model is known to run in both COR and OpenCell to recreate the results of the original model. The units have been checked and they are consistent.
The applicability and usefulness of the new model have been proved by addressing the study of the Brugada syndrome, an important hereditary genetic disease able to cause sudden cardiac death in human patients even without identifiable structural abnormalities. Despite not incorporating independent descriptions for each of the known currents measured through the cell membrane, the model is however capable to correctly reproduce both the healthy and pathological conditions of the epicardial tissue layer, the latter being characterized by the presence of a much deeper notch in the cardiac action potential as a result of a loss of functionality of sodium channels which leaves unopposed the transient outward potassium current.
Despite being able of reproducing a great amount of available experimental data, one important limitation of the proposed minimal model is that it lacks of a complete description of intracellular calcium dynamics. Hence, the model cannot be used to study particular conditions of importance in the generation and development of arrhythmias, such as calcium overload, spontaneous calcium release or calcium-induced alternans. This limitation could be overcome however by coupling our simplified model of the cardiac transmembrane potential to a reduced model of the intracellular calcium cycling of the ventricular myocyte, such as the one suggested by Shiferaw et al. (2003), therefore yielding the first implementation of a second-generation simplified ionic model of the cardiac myocyte.
This model was taken from the PhD thesis of Alfonso Bueno:
Mathematical modeling and spectral simulation of genetic diseases in the human heart, Alfonso Bueno, Department of Mathematics, University of Castilla-La Mancha, Ciudad Real, May 2007.